OptFlux repository model iMH805_775: Fatty Acid Degradation
Organism: Saccharomyces cerevisiae
55 reactions.

1. acetyl-CoA C-acetyltransferase (octanoyl-CoA), peroxisomal, EC 2.3.1.16
   3-Oxodecanoyl-CoA + CoA <-> Acetyl-CoA + Octanoyl-CoA (n-C8:0CoA)  (peroxisome)

2. acetyl-CoA C-acyltransferase (decanoyl-CoA), peroxisomal, EC 2.3.1.16
   3-Oxododecanoyl-CoA + CoA <-> Acetyl-CoA + Decanoyl-CoA (n-C10:0CoA)  (peroxisome)

3. acetyl-CoA C-acetyltransferase (dodecanoyl), peroxisomal, EC 2.3.1.16
   3-Oxotetradecanoyl-CoA + CoA <-> Acetyl-CoA + Dodecanoyl-CoA (n-C12:0CoA)  (peroxisome)

4. acetyl-CoA acyltransferase (tetradecanoyl-CoA), peroxisomal, EC 2.3.1.16
   3-Oxohexadecanoyl-CoA + CoA <-> Acetyl-CoA + Tetradecanoyl-CoA (n-C14:0CoA)  (peroxisome)

5. acetyl-CoA acyltransferase (hexadecanoyl-CoA), peroxisomal, EC 2.3.1.16
   3-Oxooctadecanoyl-CoA + CoA <-> Acetyl-CoA + Palmitoyl-CoA (n-C16:0CoA)  (peroxisome)

6. acetyl-CoA acyltransferase (tetracosanoyl-CoA), peroxisomal, EC 2.3.1.16
   3-Oxohexacosyl-CoA + CoA <-> Acetyl-CoA + tetracosanoyl-CoA (n-C24:0CoA)  (peroxisome)

7. fatty acid oxidation, EC 1.3.3.6
   6 CoA + 6 H2O + 6 NAD+ + NADPH + 6 O2 + Tetradecenoyl-CoA (n-C14:1CoA) <-> 7 Acetyl-CoA + 5 H+ + 6 Hydrogen peroxide + 6 NADH + NADP+  (peroxisome)
   Evidence: PMID 9837886

8. Fatty acid oxidation, EC 1.3.3.6
   6 CoA + 6 H2O + 6 NAD+ + 5 O2 + Tetradecenoyl-CoA (n-C14:1CoA) <-> 7 Acetyl-CoA + 6 H+ + 5 Hydrogen peroxide + 6 NADH  (peroxisome)
   Evidence: PMID 9837886

9. Fatty acid oxidation, EC 1.3.3.6
   7 CoA + 7 H2O + Hexadecenoyl-CoA (n-C16:1CoA) + 7 NAD+ + NADPH + 7 O2 <-> 8 Acetyl-CoA + 6 H+ + 7 Hydrogen peroxide + 7 NADH + NADP+  (peroxisome)
   Evidence: PMID 9837886

10. Fatty acid oxidation, EC 1.3.3.6
   7 CoA + 7 H2O + Hexadecenoyl-CoA (n-C16:1CoA) + 7 NAD+ + 6 O2 <-> 8 Acetyl-CoA + 7 H+ + 6 Hydrogen peroxide + 7 NADH  (peroxisome)
   Evidence: PMID 9837886

11. Fatty acid oxidation, EC 1.3.3.6
   8 CoA + 8 H2O + 8 NAD+ + NADPH + 8 O2 + Octadecenoyl-CoA (n-C18:1CoA) <-> 9 Acetyl-CoA + 7 H+ + 8 Hydrogen peroxide + 8 NADH + NADP+  (peroxisome)
   Evidence: PMID 9837886

12. Fatty acid oxidation, EC 1.3.3.6
   8 CoA + 8 H2O + 8 NAD+ + 7 O2 + Octadecenoyl-CoA (n-C18:1CoA) <-> 9 Acetyl-CoA + 8 H+ + 7 Hydrogen peroxide + 8 NADH  (peroxisome)
   Evidence: PMID 9837886

13. Fatty acid oxidation, EC 1.3.3.6
   8 CoA + 8 H2O + 8 NAD+ + 2 NADPH + 8 O2 + Octadecynoyl-CoA (n-C18:2CoA) <-> 9 Acetyl-CoA + 6 H+ + 8 Hydrogen peroxide + 8 NADH + 2 NADP+  (peroxisome)
   Evidence: PMID 9837886

14. Fatty acid oxidation, EC 1.3.3.6
   8 CoA + 8 H2O + 8 NAD+ + NADPH + 7 O2 + Octadecynoyl-CoA (n-C18:2CoA) <-> 9 Acetyl-CoA + 7 H+ + 7 Hydrogen peroxide + 8 NADH + NADP+  (peroxisome)
   Evidence: PMID 9837886

15. Fatty acid oxidation, EC 1.3.3.6
   8 CoA + 8 H2O + 8 NAD+ + 6 O2 + Octadecynoyl-CoA (n-C18:2CoA) <-> 9 Acetyl-CoA + 8 H+ + 6 Hydrogen peroxide + 8 NADH  (peroxisome)
   Evidence: PMID 9837886

16. fatty acid oxidation (tetradecansoyl-CoA), peroxisomal, EC 1.3.3.6
   3 CoA + 3 H2O + 3 NAD+ + 3 O2 + tetracosanoyl-CoA (n-C24:0CoA) <-> 3 Acetyl-CoA + 3 H+ + 3 Hydrogen peroxide + 3 NADH + Stearoyl-CoA (n-C18:0CoA)  (peroxisome)
   Evidence: PMID 12697341

17. fatty acid oxidation (octanoyl-CoA), peroxisomal, EC 1.3.3.6
   3 CoA + 3 H2O + 3 NAD+ + 3 O2 + Octanoyl-CoA (n-C8:0CoA) <-> 4 Acetyl-CoA + 3 H+ + 3 Hydrogen peroxide + 3 NADH  (peroxisome)
   Evidence: PMID 12697341

18. fatty acid oxidation, EC 1.3.3.6
   6 CoA + 6 H2O + 6 NAD+ + NADPH + 6 O2 + Tetradecenoyl-CoA (n-C14:1CoA) <-> 7 Acetyl-CoA + 5 H+ + 6 Hydrogen peroxide + 6 NADH + NADP+  (peroxisome)
   Evidence: PMID 9837886

19. fatty acid oxidation, EC 1.3.3.6
   6 CoA + 6 H2O + 6 NAD+ + NADPH + 6 O2 + Tetradecenoyl-CoA (n-C14:1CoA) <-> 7 Acetyl-CoA + 5 H+ + 6 Hydrogen peroxide + 6 NADH + NADP+  (peroxisome)
   Evidence: PMID 9837886

20. Fatty acid oxidation, EC 1.3.3.6
   6 CoA + 6 H2O + 6 NAD+ + 5 O2 + Tetradecenoyl-CoA (n-C14:1CoA) <-> 7 Acetyl-CoA + 6 H+ + 5 Hydrogen peroxide + 6 NADH  (peroxisome)
   Evidence: PMID 9837886

21. Fatty acid oxidation, EC 1.3.3.6
   7 CoA + 7 H2O + Hexadecenoyl-CoA (n-C16:1CoA) + 7 NAD+ + NADPH + 7 O2 <-> 8 Acetyl-CoA + 6 H+ + 7 Hydrogen peroxide + 7 NADH + NADP+  (peroxisome)
   Evidence: PMID 9837886

22. Fatty acid oxidation, EC 1.3.3.6
   7 CoA + 7 H2O + Hexadecenoyl-CoA (n-C16:1CoA) + 7 NAD+ + NADPH + 7 O2 <-> 8 Acetyl-CoA + 6 H+ + 7 Hydrogen peroxide + 7 NADH + NADP+  (peroxisome)
   Evidence: PMID 9837886

23. Fatty acid oxidation, EC 1.3.3.6
   7 CoA + 7 H2O + Hexadecenoyl-CoA (n-C16:1CoA) + 7 NAD+ + 6 O2 <-> 8 Acetyl-CoA + 7 H+ + 6 Hydrogen peroxide + 7 NADH  (peroxisome)
   Evidence: PMID 9837886

24. Fatty acid oxidation, EC 1.3.3.6
   8 CoA + 8 H2O + 8 NAD+ + NADPH + 8 O2 + Octadecenoyl-CoA (n-C18:1CoA) <-> 9 Acetyl-CoA + 7 H+ + 8 Hydrogen peroxide + 8 NADH + NADP+  (peroxisome)
   Evidence: PMID 9837886

25. Fatty acid oxidation, EC 1.3.3.6
   8 CoA + 8 H2O + 8 NAD+ + NADPH + 8 O2 + Octadecenoyl-CoA (n-C18:1CoA) <-> 9 Acetyl-CoA + 7 H+ + 8 Hydrogen peroxide + 8 NADH + NADP+  (peroxisome)
   Evidence: PMID 9837886

26. Fatty acid oxidation, EC 1.3.3.6
   8 CoA + 8 H2O + 8 NAD+ + 7 O2 + Octadecenoyl-CoA (n-C18:1CoA) <-> 9 Acetyl-CoA + 8 H+ + 7 Hydrogen peroxide + 8 NADH  (peroxisome)
   Evidence: PMID 9837886

27. Fatty acid oxidation, EC 1.3.3.6
   8 CoA + 8 H2O + 8 NAD+ + 2 NADPH + 8 O2 + Octadecynoyl-CoA (n-C18:2CoA) <-> 9 Acetyl-CoA + 6 H+ + 8 Hydrogen peroxide + 8 NADH + 2 NADP+  (peroxisome)
   Evidence: PMID 9837886

28. Fatty acid oxidation, EC 1.3.3.6
   8 CoA + 8 H2O + 8 NAD+ + 2 NADPH + 8 O2 + Octadecynoyl-CoA (n-C18:2CoA) <-> 9 Acetyl-CoA + 6 H+ + 8 Hydrogen peroxide + 8 NADH + 2 NADP+  (peroxisome)
   Evidence: PMID 9837886

29. Fatty acid oxidation, EC 1.3.3.6
   8 CoA + 8 H2O + 8 NAD+ + NADPH + 7 O2 + Octadecynoyl-CoA (n-C18:2CoA) <-> 9 Acetyl-CoA + 7 H+ + 7 Hydrogen peroxide + 8 NADH + NADP+  (peroxisome)
   Evidence: PMID 9837886

30. Fatty acid oxidation, EC 1.3.3.6
   8 CoA + 8 H2O + 8 NAD+ + 6 O2 + Octadecynoyl-CoA (n-C18:2CoA) <-> 9 Acetyl-CoA + 8 H+ + 6 Hydrogen peroxide + 8 NADH  (peroxisome)
   Evidence: PMID 9837886

31. acyl-CoA oxidase (octadecanoyl-CoA), peroxisomal, EC 1.3.3.6
   O2 + Stearoyl-CoA (n-C18:0CoA) <-> Hydrogen peroxide + trans-Octadec-2-enoyl-CoA  (peroxisome)

32. 3-hydroxyacyl-CoA dehydratase (3-hydroxyoctadecanoyl-CoA), peroxisomal
   (S)-3-Hydroxyoctadecanoyl-CoA <-> H2O + trans-Octadec-2-enoyl-CoA  (peroxisome)

33. peroxisomal acyl-CoA thioesterase, EC 3.1.2.2
   H2O + Stearoyl-CoA (n-C18:0CoA) <-> CoA + H+ + octadecanoate (n-C18:0)  (peroxisome)
   Evidence: PMID 10092594

34. peroxisomal acyl-CoA thioesterase, EC 3.1.2.2
   H2O + tetracosanoyl-CoA (n-C24:0CoA) <-> CoA + H+ + tetracosanoate (n-C24:0)  (peroxisome)
   Evidence: PMID 10092594

35. acyl-CoA oxidase (hexadecanoyl-CoA), peroxisomal, EC 1.3.3.6
   O2 + Palmitoyl-CoA (n-C16:0CoA) <-> Hydrogen peroxide + trans-Hexadec-2-enoyl-CoA  (peroxisome)

36. 3-hydroxyacyl-CoA dehydratase (3-hydroxyhexadecanoyl-CoA), peroxisomal
   (S)-3-Hydroxyhexadecanoyl-CoA <-> H2O + trans-Hexadec-2-enoyl-CoA  (peroxisome)

37. peroxisomal acyl-CoA thioesterase, EC 3.1.2.2
   H2O + Palmitoyl-CoA (n-C16:0CoA) <-> CoA + H+ + Hexadecanoate (n-C16:0)  (peroxisome)
   Evidence: PMID 10092594

38. acyl-CpA oxidase (tetradecanoyl-CoA), peroxisomal, EC 1.3.3.6
   O2 + Tetradecanoyl-CoA (n-C14:0CoA) <-> Hydrogen peroxide + trans-Tetradec-2-enoyl-CoA  (peroxisome)

39. 3-hydroxyacyl-CoA dehydratase (3-hydroxytetradecanoyl-CoA), peroxisomal
   (S)-3-Hydroxytetradecanoyl-CoA <-> H2O + trans-Tetradec-2-enoyl-CoA  (peroxisome)

40. peroxisomal acyl-CoA thioesterase, EC 3.1.2.2
   H2O + Tetradecanoyl-CoA (n-C14:0CoA) <-> CoA + H+ + tetradecanoate (n-C14:0)  (peroxisome)
   Evidence: PMID 10092594

41. acyl-CoA oxidase (dodecanoyl-CoA), peroxisomal, EC 1.3.3.6
   Dodecanoyl-CoA (n-C12:0CoA) + O2 <-> trans-Dodec-2-enoyl-CoA + Hydrogen peroxide  (peroxisome)

42. 3-hydroxyacyl-CoA dehydratase (3-hydroxydodecanoyl-CoA), peroxisomal
   (S)-3-Hydroxydodecanoyl-CoA <-> trans-Dodec-2-enoyl-CoA + H2O  (peroxisome)

43. peroxisomal acyl-CoA thioesterase, EC 3.1.2.2
   Dodecanoyl-CoA (n-C12:0CoA) + H2O <-> CoA + Dodecanoate (n-C12:0) + H+  (peroxisome)
   Evidence: PMID 10092594

44. acyl-CoA oxidase (decanoyl-CoA), peroxisomal, EC 1.3.3.6
   Decanoyl-CoA (n-C10:0CoA) + O2 <-> trans-Dec-2-enoyl-CoA + Hydrogen peroxide  (peroxisome)

45. 3-hydroxyacyl-CoA dehydratase (3-hydroxydecanoyl-CoA), peroxisomal
   (S)-3-Hydroxydecanoyl-CoA <-> trans-Dec-2-enoyl-CoA + H2O  (peroxisome)

46. peroxisomal acyl-CoA thioesterase, EC 3.1.2.2
   Decanoyl-CoA (n-C10:0CoA) + H2O <-> CoA + Decanoate (n-C10:0) + H+  (peroxisome)
   Evidence: PMID 10092594

47. peroxisomal acyl-CoA thioesterase, EC 3.1.2.2
   H2O + Octanoyl-CoA (n-C8:0CoA) <-> CoA + H+ + octanoate (n-C8:0)  (peroxisome)
   Evidence: PMID 10092594

48. acyl-CoA oxidase (hexacanoyl-CoA), peroxisomal, EC 1.3.3.6
   Hexacosanoyl-CoA (n-C26:0CoA) + O2 <-> Hydrogen peroxide + trans-Hexacos-2-enoyl-CoA  (peroxisome)

49. 3-hydroxyacyl-CoA dehydratase (3-hydroxyhexacosyl-CoA), peroxisomal
   H2O + trans-Hexacos-2-enoyl-CoA <-> (S)-3-Hydroxyhexacosyl-CoA  (peroxisome)

50. 3-hydroxyacyl-CoA dehydrogenase (3-oxohexacosyl-CoA), peroxisomal
   (S)-3-Hydroxyhexacosyl-CoA + NAD+ <-> 3-Oxohexacosyl-CoA + H+ + NADH  (peroxisome)

51. 3-hydroxyacyl-CoA dehydrogenase (3-oxodecanoyl-CoA), peroxisomal
   3-Oxodecanoyl-CoA + H+ + NADH <-> (S)-3-Hydroxydecanoyl-CoA + NAD+  (peroxisome)

52. 3-hydroxyacyl-CoA dehydrogenase (3-oxodecanoyl-CoA), peroxisomal
   3-Oxododecanoyl-CoA + H+ + NADH <-> (S)-3-Hydroxydodecanoyl-CoA + NAD+  (peroxisome)

53. 3-Hydroxyacyl-CoA dehydrogenase (3-oxotetradecanoyl-CoA), peroxisomal
   3-Oxotetradecanoyl-CoA + H+ + NADH <-> (S)-3-Hydroxytetradecanoyl-CoA + NAD+  (peroxisome)

54. 3-hydroxyacyl-CoA dehydrogenase (3-oxohexadecanoyl-CoA), peroxisomal
   3-Oxohexadecanoyl-CoA + H+ + NADH <-> (S)-3-Hydroxyhexadecanoyl-CoA + NAD+  (peroxisome)

55. 3-hydroxyacyl-CoA dehydrogenase (3-oxooctadecanoyl-CoA), peroxisomal
   3-Oxooctadecanoyl-CoA + H+ + NADH <-> (S)-3-Hydroxyoctadecanoyl-CoA + NAD+  (peroxisome)